MNXR197708: R05616

Reaction: diphosphate + 4-hydroxy-3-(all-trans-hexaprenyl)benzoate = 4-hydroxybenzoate + all-trans-hexaprenyl diphosphate
Mass and charge balanced.
EC numbers: 2.5.1.-; 2.5.1.39 (4-hydroxybenzoate polyprenyltransferase)

The same reaction in each source database:
- MetaCyc RXN-9003: all-trans-hexaprenyl diphosphate + 4-hydroxybenzoate => 4-hydroxy-3-hexaprenylbenzoate + diphosphate
- Rhea 44556: all-trans-hexaprenyl diphosphate + 4-hydroxybenzoate = 4-hydroxy-3-(all-trans-hexaprenyl)benzoate + diphosphate
- ModelSEED rxn03894 (R05616): 4-Hydroxybenzoate + all-trans-Hexaprenyl diphosphate = PPi + H+ + 3-Hexaprenyl-4-hydroxybenzoate
- ModelSEED rxn38467 (RXN-9003.e): 4-Hydroxybenzoate + all-trans-Hexaprenyl diphosphate = PPi + H+ + 3-Hexaprenyl-4-hydroxybenzoate
